MNXR173188: beta-D-mannan hydrolases

Reaction: 2 alpha-D-mannopyranose = 1,4-beta-D-Mannan + H2O
Not balanced or not checked.
Compounds:
- alpha-D-mannopyranose (MNXM1364106; chebi:28729), C6H12O6, charge 0, SMILES OC[C@H]1O[C@H](O)[C@@H](O)[C@@H](O)[C@@H]1O
- 1,4-beta-D-Mannan (MNXM741564; seedM:cpd12120)
- H2O (WATER; mnx:WATER), H2O, charge 0, SMILES [H]O[H]
EC numbers: 3.2.1.25 (beta-mannosidase)

The same reaction in each source database:
- ModelSEED rxn15183 (beta-D-mannan hydrolases; R01332): H2O + 1,4-beta-D-Mannan = 2 alpha-D-Mannose
